A drug

Properties:
Formula: C9H13NO2. HCl
Exact mass: 203.0713
Mol weight: 203.66

Efficacy:
Antihypotensive, Sympathomimetic

Interactions:
Drug interaction

Class:
Cardiovascular agent
DG01703  Cardiotonic
DG01702  Phenethylamine cardiotonic
DG01456  Adrenergic receptor agonist
DG01450  alpha-Adrenergic receptor agonist

Name of this drug: Oxedrine hydrochloride
KEGG drug D08309
Also called: Ocuton (TN)

Classification:
Anatomical Therapeutic Chemical (ATC) classification > C CARDIOVASCULAR SYSTEM > C01 CARDIAC THERAPY > C01C CARDIAC STIMULANTS EXCL. CARDIAC GLYCOSIDES > C01CA Adrenergic and dopaminergic agents > C01CA08 Oxedrine
Anatomical Therapeutic Chemical (ATC) classification > S SENSORY ORGANS > S01 OPHTHALMOLOGICALS > S01G DECONGESTANTS AND ANTIALLERGICS > S01GA Sympathomimetics used as decongestants > S01GA06 Oxedrine
Drug groups > Cardiovascular agent > DG01703  Cardiotonic > DG01702  Phenethylamine cardiotonic > DG00217  Oxedrine
Drug groups > Cardiovascular agent > DG01456  Adrenergic receptor agonist > DG01450  alpha-Adrenergic receptor agonist > DG00217  Oxedrine

Comment:
Phenethylamine derivative
ATC code: C01CA08 S01GA06
Chemical structure group: DG00217

Cross-references:
CAS: 5985-28-4
PubChem: 96024996
LigandBox: D08309
NIKKAJI: J231.217D
